# DasR regulon

Organism: Nocardioides sp. JS614
Source: RegPrecise 3
Regulator type: Transcription factor
Regulation mode: repressor
Size: 1 genes in 1 operons
Method: comparative genomics reconstruction; positions are relative to the first gene's start codon

Regulated operons:
Operon Noca_0732
  Site: GCTGGTCTAGACCTAT at -27 (score 5.1)
  Noca_0732: N-acetylmuramoyl-L-alanine amidase, major autolysin [EC:3.5.1.28] [KO:K01448]

Biological process: N-acetylglucosamine utilization
Effector: Glucosamine-6-phosphate
Regulator family: GntR/Others
Regulator locus tag: Noca_3959
Regulog: DasR - Frankineae/Propionibacterineae/Pseudonocardiaceae
